A pathway in Homo sapiens.

Interactions (the order is not curated; it follows the arrows of the diagram):
1. 4-butyrolactone is converted to Gamma-hydroxybutyric acid (GHB) (catalysed by (Serum paraoxonase/lactonase 3 (b), Serum paraoxonase/lactonase 3 (c), Serum paraoxonase/lactonase 3 (a), Serum paraoxonase/lactonase 3 (PON3)), Lactamase (DPEP1); Rhea 20402; parent compounds, not a specific reaction)
2. Gamma-hydroxybutyric acid (GHB) + Alpha-ketoglutarate is converted to Succinic semialdehyde + D-2-hydroxyglutaric acid (catalysed by D-2-hydroxyglutarate transhydrogenase (ADHFE1); Rhea 24735; PMID 16483879, 16435184)
3. Gamma-hydroxybutyric acid (GHB) is converted to Succinic semialdehyde (catalysed by (GHB dehydro- genase, ADH); Rhea 23949)
4. Gamma-hydroxybutyric acid (GHB) leads to [Fatty acid beta-oxidation spiral] (dashed line)
5. Succinic semialdehyde is converted to Gamma-hydroxybutyric acid (GHB) (catalysed by SSA reductase (AKR7A2); Rhea 26383)
6. Succinic semialdehyde is converted to succinic acid (catalysed by SSADH (ALDH5A1); linked disease: SSADH)
7. Succinic semialdehyde + D-2-hydroxyglutarate is converted to 4-hydroxybutyric acid + 2-ketoglutarate
8. succinic acid is converted to 4,5-dihydroxyhexanoic acid lactone
9. succinic acid is converted to 4,5-dihydroxyhexanoic acid
10. succinic acid leads to [TCA cycle]
11. 4-hydroxybutyric acid is converted to 3-oxo-4-hydroxybutanoic
12. 4-hydroxybutyric acid is converted to 2-oxo-4-hydroxybutanoic
13. 2-oxo-4-hydroxybutanoic is converted to 3-hydroxypropionic
14. [Fatty acid beta-oxidation spiral] leads to 3-oxo-4-hydroxybutyric acid (dashed line)
15. [Fatty acid beta-oxidation spiral] leads to 3,4-dihydroxybutyric acid (dashed line)
16. [Fatty acid beta-oxidation spiral] leads to Glycolic acid (dashed line)
17. 1,4-butanediol is converted to 4-hydroxybutyraldehyde (catalysed by ADH)
18. 4-hydroxybutyraldehyde is converted to Gamma-hydroxybutyric acid (GHB) (catalysed by ALDH)
19. Homocarnosine <=> Gamma-aminobutanoic acid (GABA) (catalysed by Homocarnosinase/ carnosinase; dashed line)
20. Gamma-aminobutanoic acid (GABA) is converted to Succinic semialdehyde (catalysed by GABAT; linked disease: GABAT; Rhea 23353)
21. Protein/Fat Metabolism leads to Glutamine (dashed line)
22. Glutamine is converted to Glutamic acid (catalysed by GLS (kidney), Glutaminase, GLS2 (liver))
23. Glutamic acid is converted to Gamma-aminobutanoic acid (GABA) (catalysed by GAD1:PLP complex, PLP:GAD2 complex, GAD)
24. Uracil leads to Beta-alanine (dashed line)
25. Beta-alanine is converted to Malonic semialdehyde (catalysed by GABAT; linked disease: GABAT)
26. Putrescine [astrocyte] is converted to N-acetylputrescine [astrocyte] (linked disease: PAT)
27. N-acetylputrescine [astrocyte] is converted to N-acetyl gamma- aminobutyraldehyde [astrocyte] (catalysed by MAOB [astrocyte]; PMID 34244591)
28. N-acetyl gamma- aminobutyraldehyde [astrocyte] is converted to N-acetyl gamma- aminobutyrate [astrocyte] (catalysed by ALDH [astrocyte]; PMID 34244591)
29. N-acetyl gamma- aminobutyrate [astrocyte] is converted to Gamma-aminobutanoic acid (GABA) (catalysed by unknown; PMID 34244591)

Genes and proteins (11): ADHFE1, MAOB, AKR7A2, ABAT, GAD1, DPEP1, GLS, ALDH5A1, PON3, GLS2, GAD2

Metabolites: Gamma-aminobutanoic acid (GABA) (CHEBI:59888), succinic acid (CHEBI:30031), N-acetylputrescine (CHEBI:17768), 4,5-dihydroxyhexanoic acid lactone (HMDB0002173), 4-butyrolactone (CHEBI:42639), D-2-hydroxyglutaric acid (CHEBI:15801), Gamma-hydroxybutyric acid (GHB) (CHEBI:16724), Homocarnosine (CHEBI:85981), 1,4-butanediol (CHEBI:41189), N-acetyl gamma- aminobutyraldehyde (PubChem-compound 440850), 3-oxo-4-hydroxybutyric acid (PubChem-compound 19793911), N-acetyl gamma- aminobutyrate (PubChem-compound 18189), 4-hydroxybutyraldehyde (PubChem-compound 93093), Putrescine (CHEBI:17148), Alpha-ketoglutarate (CHEBI:16810), Glycolic acid (CHEBI:17497), 3,4-dihydroxybutyric acid (CHEBI:86371), PLP (CHEBI:18405), Glutamine (CHEBI:58359), Succinic semialdehyde (CHEBI:57706), Glutamic acid (CHEBI:16015), Uracil (CHEBI:17568), Beta-alanine (CHEBI:16958), Malonic semialdehyde (CHEBI:17960), 4,5-dihydroxyhexanoic acid (HMDB0240745), 4-hydroxybutyric acid (CHEBI:30830), 3-oxo-4-hydroxybutanoic (PubChem-compound 19793911), 2-oxo-4-hydroxybutanoic (CHEBI:173437), 3-hydroxypropionic (CHEBI:33404), 2-ketoglutarate (CHEBI:16810), D-2-hydroxyglutarate (CHEBI:15801)

This is the pathway: GABA metabolism (aka GHB)
Organism: Homo sapiens. WikiPathways WP4157.
Classified as: gamma-aminobutyric acid metabolic pathway; gamma-amino butyric acid metabolism disorder; neurotransmitter metabolic pathway; xenobiotic metabolic pathway; succinic semialdehyde dehydrogenase deficiency; astrocyte; GABA aminotransferase deficiency

Gamma-Hydroxybutyric acid (GHB) is a naturally occurring neurotransmitter and a psychoactive drug. This compound is a precursor to GABA, glutamate, and glycine in certain brain areas, acts on the GHB receptor and is a weak agonist at the GABAB receptor.
GHB has been used in a medical setting as a general anesthetic and as a treatment for cataplexy, narcolepsy, and alcoholism. It is also used illegally as an intoxicant, to try to increase athletic performance, and as a date rape drug. GHB is also produced as a result of fermentation, and is found in small quantities in some beers and wines, beef and small citrus fruits. Succinic semialdehyde dehydrogenase deficiency is a disease that causes GHB to accumulate in the blood.

Part of this pathway was inspired by Edition 5, Chapter 24 (Fig.24.2) of the book of Blau (ISBN 9783030677268) (Ed.4 Chapter 5, Fig. 5.3).

Linked pathways: Fatty acid beta-oxidation spiral; TCA cycle
Diagram labels: Legend; Disease; Metabolite; Protein; Pathway; Conversion; Stimulation; Catalysis; Astrocyte; Connection to disease
Notes on components:
- Gamma-aminobutanoic acid (GABA): aka gamma-aminobutyric acid
- GAD: AKA Glutamic acid decarboxylase, exists in two isoforms with molecular weights of 67 and 65 kDa (GAD67 and GAD65), encoded by two different genes (GAD1 and GAD2)
- succinic acid: aka succinate
- D-2-hydroxyglutarate transhydrogenase (ADHFE1): aka hydroxyacid-oxoacid transhydrogenase (HOT)
- Glutaminase: Glutaminase has tissue-specific isoenzymes and 4 isoforms: the GLS gene encodes 2 types (active in kidney, and the GLS2 gene encodes 2 forms (active in liver)
- 4,5-dihydroxyhexanoic acid lactone: AKA Solerol, ring-structure, appears to ba a biomarker for SSADH deficiency [PMID:3126356]
- ADH: alcohol dehydrogenase; Wikidata:Q410754
- GHB dehydro- genase: aka NAD-dependent 4-hydroxybutyrate dehydrogenase
- D-2-hydroxyglutaric acid: aka D-2-hydroxyglutarate
- Gamma-hydroxybutyric acid (GHB): aka 4-hydroxybutanoic acid, Gamma-Hydroxybutyrate
- N-acetyl gamma- aminobutyraldehyde: AKA 4-Acetamidobutanal
- 3-oxo-4-hydroxybutyric acid: aka 4-hydroxy-3-oxobutanoic acid
- ALDH: aldehyde dehydrogenase
- GABAT: GABA transaminase
- N-acetyl gamma- aminobutyrate: AKA 4-Acetamidobutyric acid
- 4-hydroxybutyraldehyde: aka 4-hydroxybutanal
- Alpha-ketoglutarate: aka 2-ketoglutarate aka 2-oxoglutarate
- [TCA cycle]: aka Krebs Cycle
- PLP: AKA Pyridoxal phosphate, pyridoxal 5'-phosphate, P5P
- SSADH (ALDH5A1): Succinate-semialdehyde dehydrogenase
- Glutamic acid: AKA glutamate
- 4,5-dihydroxyhexanoic acid: AKA DHHA, open-structure, appears to ba a biomarker for SSADH deficiency [PMID:3126356]
- 3-oxo-4-hydroxybutanoic: aka 3-oxo-4-hydroxybutyric acid aka 4-hydroxy-3-oxobutanoic acid
- 2-oxo-4-hydroxybutanoic: aka 2-oxo-4-hydroxybutyric acid aka 4-hydroxy-2-oxobutanoic acid
- 3-hydroxypropionic: aka 3-hydroxypropionic acid
- D-2-hydroxyglutarate: D-2-hydroxyglutaric acid
Literature for components:
- N-acetylputrescine: PMID 34244591
- 4,5-dihydroxyhexanoic acid lactone: PMID 3126356
- Putrescine: PMID 34244591
- 4,5-dihydroxyhexanoic acid: PMID 3126356
References:
- Struys EA et al. (2005) Kinetic characterization of human hydroxyacid-oxoacid transhydrogenase: relevance to D-2-hydroxyglutaric and gamma-hydroxybutyric acidurias. J Inherit Metab Dis. PMID 16435184
- Hyun-U Cho et al. (2021) Redefining differential roles of MAO-A in dopamine degradation and MAO-B in tonic GABA synthesis Exp Mol Med.. PMID 34244591
- Nenad Blau et al. (2014) Physician's Guide to the Diagnosis, Treatment, and Follow-Up of Inherited Metabolic Diseases Springer (ISBN-13: 9783642403361). ISBN 9783642403361
- G K Brown et al. (1987) Urinary organic acids in succinic semialdehyde dehydrogenase deficiency: evidence of alpha-oxidation of 4-hydroxybutyric acid, interaction of succinic semialdehyde with pyruvate dehydrogenase and possible secondary inhibition of mitochondrial beta-oxidation J Inherit Metab Dis .. PMID 3126356
- Struys EA et al. (2006) Metabolism of gamma-hydroxybutyrate to d-2-hydroxyglutarate in mammals: further evidence for d-2-hydroxyglutarate transhydrogenase. Metabolism. PMID 16483879